Efnb3 (MGI:MGI:109196)
GO-CAM causal activity model. Organism: Mus musculus.

Annotated activities:
- Efnb3 has ephrin receptor binding [GO_REF:0000008]
- Efnb3 acts causally upstream of or within ephrin receptor signaling pathway [GO_REF:0000008]
- Efnb3 acts causally upstream of or within axon guidance [PMID 12649481]
- Efnb3 acts causally upstream of or within T cell costimulation [PMID 15599401]
- Efnb3 acts causally upstream of or within axon choice point recognition [PMID 11182083]
- Efnb3 acts causally upstream of or within adult walking behavior [PMID 12649481]